Pathway figure: Colloidal Synthesis and Characterization of Molybdenum Chalcogenide Quantum Dots Using a Two-Source Precursor Pathway for Photovoltaic Applications
Paper: Colloidal Synthesis and Characterization of Molybdenum Chalcogenide Quantum Dots Using a Two-Source Precursor Pathway for Photovoltaic Applications. Evernice Chikukwa, et al. Molecules. 2021 Jul;26(14):4191. PMC8307795, F7

Caption: Synthesis procedure for the molybdenum chalcogenide nanoparticles from two-source precursors.
